TLN1 (talin 1)
Signalling relations curated in SPIKE. Organism: Homo sapiens.

- Member of: TLNs (family)
- Upstream: DAPK1 inhibits (-) the regulation of ITGB1 by TLN1 by indirect, acting on TLN1 [Kuo 2006, PMID 16476779]
- Downstream: TLN1 activates (+) ITGB1 by physical interaction [Vicente-Manzanares 2009, PMID 19118212]
- Interacts with: UBAP2L (IP) [PMID 16713569]; ITGB3 [PMID 12535520, 16546176]; EGFR [PMID 16273093]; PFKL (IP) [PMID 16713569]; SRSF3 (IP) [PMID 16713569]; GAPDH (IP) [PMID 16713569]; CIRBP (IP) [PMID 16713569]; EWSR1 (IP) [PMID 16713569]; f-actin [PMID 8937989]; HNRNPK (IP) [PMID 16713569]; ERBB2 [PMID 16273093]; GCFC2 (IP) [PMID 16713569]; FUS (IP) [PMID 16713569]; YWHAZ [PMID 15161933]; LRP2 (IP) [PMID 16713569]